LexA regulon
Burkholderia xenovorans LB400, RegPrecise 3

Biological process: SOS response
Effector: DNA damage
Regulator family: LexA
Regulator locus tag: Bxe_A2471
Regulog: LexA - Burkholderia
Regulator type: Transcription factor
Regulation mode: repressor
Size: 11 genes in 8 operons
Method: comparative genomics reconstruction; positions are relative to the first gene's start codon

Regulated operons:
Operon PF04055
  Site: CACTGTATATTTATACAGGT at -54 (score 5.9)
  PF04055 (Bxe_A1003): DNA repair photolyase
Operon PF10616-PF00589
  Site: CACTGTATATTTGTACAGTA at -43 (score 6.3)
  PF10616 (Bxe_B3023): Protein of unknown function DUF2471
  PF00589 (Bxe_B3024): Predicted integrase/recombinase
Operon uvrA
  Site: ACCTGTATAAATATACAGTA at -109 (score 6.1)
  uvrA (Bxe_A3001): Excinuclease ABC subunit A
Operon lexA
  Sites: TACTGTATAAAAATACAGTC at -45 (score 6.1); ACCTGTTCATACATACAGTG at -25 (score 5.3)
  lexA (Bxe_A2471): SOS-response repressor and protease LexA (EC 3.4.21.88)
Operon recA-recX
  Site: TACTGTTTTTTTATACAGTG at -112 (score 6)
  recA (Bxe_A0671): Recombinase A
  recX (Bxe_A0672): Regulatory protein RecX
Operon BPSS1334
  Site: TACTGTATAAATTAACAGTA at -44 (score 5.7)
  BPSS1334 (Bxe_A3818): Conserved hypothetical protein
Operon imuA
  Site: TACTGTATATCCATACAGTA at -32 (score 6.2)
  imuA (Bxe_A0227): Predicted RecA/RadA recombinase
Operon PF08774-PF06733
  Site: CACTGTATATACATACAGGT at -34 (score 5.8)
  PF08774 (Bxe_B1179): Hypothetical protein, restriction endonuclease-like VRR-NUC domain
  PF06733 (Bxe_B1180): DinG family ATP-dependent helicase CPE1197
